Pathway: peptidoglycan biosynthesis
Organism: Porphyromonas gingivalis (strain ATCC BAA-308 / W83)

Class: Cell wall biogenesis

Member: D-alanine--D-alanine ligase, gene ddl (PG_0729), UniProt Q7MWA2, EC 6.3.2.4
  2 D-alanine + ATP = D-alanyl-D-alanine + ADP + phosphate + H(+) [RHEA:11224]
  Cofactors: Mg(2+), Mn(2+)
  Location: Cytoplasm
  Evidence for the pathway: by sequence model
Member: Phospho-N-acetylmuramoyl-pentapeptide-transferase, gene mraY (PG_0577), UniProt Q7MWM6, EC 2.7.8.13
  UDP-N-acetyl-alpha-D-muramoyl-L-alanyl-gamma-D-glutamyl-meso-2,6-diaminopimeloyl-D-alanyl-D-alanine + di-trans,octa-cis-undecaprenyl phosphate = di-trans,octa-cis-undecaprenyl diphospho-N-acetyl-alpha-D-muramoyl-L-alanyl-D-glutamyl-meso-2,6-diaminopimeloyl-D-alanyl-D-alanine + UMP [RHEA:28386]
  Cofactors: Mg(2+)
  Location: Cell inner membrane; Multi-pass membrane protein
  Function: Catalyzes the initial step of the lipid cycle reactions in the biosynthesis of the cell wall peptidoglycan: transfers peptidoglycan precursor phospho-MurNAc-pentapeptide from UDP-MurNAc-pentapeptide onto the lipid carrier undecaprenyl phosphate, yielding undecaprenyl-pyrophosphoryl-MurNAc-pentapeptide, known as lipid I.
  Evidence for the pathway: by sequence model
Member: UDP-N-acetylglucosamine 1-carboxyvinyltransferase, gene murA (PG_1366), UniProt Q7MUW1, EC 2.5.1.7
  phosphoenolpyruvate + UDP-N-acetyl-alpha-D-glucosamine = UDP-N-acetyl-3-O-(1-carboxyvinyl)-alpha-D-glucosamine + phosphate [RHEA:18681]
  Location: Cytoplasm
  Evidence for the pathway: by sequence model
Member: UDP-N-acetylenolpyruvoylglucosamine reductase, gene murB (PG_1342), UniProt Q7MUY2, EC 1.3.1.98
  UDP-N-acetyl-alpha-D-muramate + NADP(+) = UDP-N-acetyl-3-O-(1-carboxyvinyl)-alpha-D-glucosamine + NADPH + H(+) [RHEA:12248]
  Cofactors: FAD
  Location: Cytoplasm
  Evidence for the pathway: by sequence model
Member: UDP-N-acetylmuramate--L-alanine ligase, gene murC (PG_0581), UniProt Q51831, EC 6.3.2.8
  UDP-N-acetyl-alpha-D-muramate + L-alanine + ATP = UDP-N-acetyl-alpha-D-muramoyl-L-alanine + ADP + phosphate + H(+) [RHEA:23372]
  Location: Cytoplasm
Member: UDP-N-acetylmuramoylalanine--D-glutamate ligase, gene murD (PG_0578), UniProt Q7MWM5, EC 6.3.2.9
  UDP-N-acetyl-alpha-D-muramoyl-L-alanine + D-glutamate + ATP = UDP-N-acetyl-alpha-D-muramoyl-L-alanyl-D-glutamate + ADP + phosphate + H(+) [RHEA:16429]
  Location: Cytoplasm
  Evidence for the pathway: by sequence model
Member: UDP-N-acetylmuramoyl-L-alanyl-D-glutamate--2,6-diaminopimelate ligase, gene murE (PG_0576), UniProt Q7MWM7, EC 6.3.2.13
  UDP-N-acetyl-alpha-D-muramoyl-L-alanyl-D-glutamate + meso-2,6-diaminopimelate + ATP = UDP-N-acetyl-alpha-D-muramoyl-L-alanyl-gamma-D-glutamyl-meso-2,6-diaminopimelate + ADP + phosphate + H(+) [RHEA:23676]
  Cofactors: Mg(2+)
  Location: Cytoplasm
  Evidence for the pathway: by sequence model
Member: UDP-N-acetylglucosamine--N-acetylmuramyl-(pentapeptide) pyrophosphoryl-undecaprenol N-acetylglucosamine transferase, gene murG (PG_0580), UniProt Q7MAW5, EC 2.4.1.227
  di-trans,octa-cis-undecaprenyl diphospho-N-acetyl-alpha-D-muramoyl-L-alanyl-D-glutamyl-meso-2,6-diaminopimeloyl-D-alanyl-D-alanine + UDP-N-acetyl-alpha-D-glucosamine = di-trans,octa-cis-undecaprenyl diphospho-[N-acetyl-alpha-D-glucosaminyl-(1->4)]-N-acetyl-alpha-D-muramoyl-L-alanyl-D-glutamyl-meso-2,6-diaminopimeloyl-D-alanyl-D-alanine + UDP + H(+) [RHEA:31227]
  Location: Cell inner membrane; Peripheral membrane protein; Cytoplasmic side
  Evidence for the pathway: by sequence model
